A biosynthetic gene cluster
Organism: Brevibacillus sp. Leaf182 (NCBI taxon 1736290)
Biosynthetic class: NRPS, Type I (thioesterases marB; release by macrolactamization)
Locus: LMPN02000037.1, positions 252909-282961. Evidence linking the locus to the compound: Knock-out studies
Annotation: completeness complete, quality questionable.

Reference of the current paper describing the biosynthetic gene cluster will be added as soon as published. 

Genes, in cluster order
- marD (ASG16_028310, RAT94085.1; 85 aa, - strand): transcriptional regulator. role: regulation
- marE (ASG16_028315, RAT94086.1; 156 aa, - strand): hypothetical protein
- marF (ASG16_028320, RAT94087.1; 203 aa, - strand): DUF 4304 domain-containing protein
- marG (ASG16_028325, RAT94088.1; 139 aa, - strand): DUF 2809 domain-containing protein
- marH (ASG16_028330, RAT94089.1; 309 aa, - strand): acetamidase
- ASG16_028335 (9 aa, - strand): iron chaperone
- marB (ASG16_028340, RAT94090.1; 5913 aa, - strand): NRPS. role: scaffold biosynthesis; domain order NRPS-COM_Nterm - Condensation_DCL - AMP-binding - PCP - Epimerization - TIGR01720 - Heterocyclization - AMP-binding - PCP - Heterocyclization - AMP-binding - PCP - Heterocyclization - AMP-binding - PCP - Heterocyclization - AMP-binding - PCP - Thioesterase
- marA (ASG16_028345, RAT94091.1; 1096 aa, - strand): NRPS. role: scaffold biosynthesis (shown by knock-out); domain order NRPS-COM_Nterm - Condensation_DCL - AMP-binding - PCP
- marC (ASG16_028350, RAT94092.1; 337 aa, - strand): dehydrogenase. role: tailoring; domains PF00881
- marJ (ASG16_028355, RAT94093.1; 190 aa, - strand): serine O-acetyl-transferase
- marK (ASG16_028360, RAT94094.1; 187 aa, + strand): PadR family transcriptional regulator. role: regulation
- marL (ASG16_028365, RAT94095.1; 478 aa, - strand): sensor histidine kinase. predicted role: regulatory

Assembly line
Module 1 on marA (NRPS type1): condensation (DCL) - adenylation selecting isoleucine [Sequence-based prediction] - epimerase
Module 2 on marB (NRPS type1): condensation (DCL) - adenylation selecting serine [Sequence-based prediction] - epimerase
Module 3 on marB (NRPS type1): condensation (Heterocyclization) - adenylation selecting cysteine [Sequence-based prediction]
Module 4 on marB (NRPS type1): condensation (Heterocyclization) - adenylation selecting cysteine [Sequence-based prediction]
Module 5 on marB (NRPS type1): condensation (Heterocyclization) - adenylation selecting cysteine [Sequence-based prediction]
Module 6 on marB (NRPS type1): condensation (Heterocyclization) - adenylation selecting cysteine [Sequence-based prediction]

Operon: marD, marH, marE, marA, marJ, marG, marF, marB
Operon: marK

References: PMID 23215246

This cluster makes marthiapeptide A (MIBiG BGC0001469).

Compounds
- marthiapeptide A: C30H31N7O3S4, 665.1371 Da; SMILES [H][C@@]12CSC(=N1)C1=CSC(=N1)C1=CSC(=N1)C1=CSC(=N1)[C@@H](C)NC(=O)[C@@]([H])(NC(=O)[C@@H](CC1=CC=CC=C1)NC2=O)[C@@H](C)CC; bioactivity: antibacterial; structure evidence: NMR; Mass spectrometry; database ids npatlas:NPA01576, pubchem:71459810